4'-methoxyisoflavan-2',4,7-triol hydro-lyase [(-)-medicarpin-forming]
KEGG reaction R07738

[Equation]
7,2'-Dihydroxy-4'-methoxy-isoflavanol <=> Medicarpin + H2O

[Compounds]
H2O (C00001, H2O)
Medicarpin (C10503, C16H14O4)
7,2'-Dihydroxy-4'-methoxy-isoflavanol (C16187, C16H16O5)

[Substrate-product pairs]
Medicarpin / 7,2'-Dihydroxy-4'-methoxy-isoflavanol (RC02041)

[Pathways]
Isoflavonoid biosynthesis (map00943)
Metabolic pathways (map01100)
Biosynthesis of secondary metabolites (map01110)

[Modules]
Pterocarpan biosynthesis, daidzein => medicarpin (M00942)

[Enzymes]
pterocarpan synthase (EC 4.2.1.139)

[Orthologs]
pterocarpan synthase (PTS, K25075)

[Cross-references]
RHEA: 35814
